Enzyme: aspartoacylase
EC 3.5.1.15
Class: Hydrolases > Acting on carbon-nitrogen bonds, other than peptide bonds > In linear amides
Systematic name: N-acyl-L-aspartate amidohydrolase
Also called: aminoacylase II; N-acetylaspartate amidohydrolase; acetyl-aspartic deaminase; acylase II

Reaction
N-acyl-L-aspartate + H2O = a carboxylate + L-aspartate

Reactions in KEGG
N-Acetyl-L-aspartate + H2O <=> Acetate + L-Aspartate (R00488)
N-Formyl-L-aspartate + H2O <=> Formate + L-Aspartate (R00526)
N-Acyl-L-aspartate + H2O <=> Carboxylate + L-Aspartate (R00546)

Substrates
N-acyl-L-aspartate; H2O

Products
carboxylate; L-aspartate

Pathways
Alanine, aspartate and glutamate metabolism (map00250)
Histidine metabolism (map00340)
Metabolic pathways (map01100)

Orthologs
aspartoacylase (ASPA, aspA, K01437): human ASPA, ACY3

History
EC 3.5.1.15 created 1965

References
Birnbaum SM. Aminoacylase. Amino acid aminoacylases I and II from hog kidney. Methods Enzymol 2:115-119 (1955)
BIRNBAUM SM et al. Specificity of amino acid acylases. J Biol Chem 194:455-70 (1952) PMID:14927637
